Malondialdehyde (part 6 of 14)
Rattus norvegicus, Comparative Toxicogenomics Database, MeSH D008315

- Lycopene inhibits the reaction [[Chlorodiphenyl (54% Chlorine) affects lipid catabolic process] which results in increased abundance of Malondialdehyde], in Thyroid Gland (PMID 33592256)
- Lycopene inhibits the reaction [[Oxaliplatin affects lipid catabolic process] which results in increased abundance of Malondialdehyde], in Brain (PMID 32544411)
- Lycopene inhibits the reaction [[Sodium Glutamate results in increased lipid catabolic process] which results in increased abundance of Malondialdehyde], in Brain (PMID 26900785)
- Matrines inhibits the reaction [[Permethrin affects lipid catabolic process] which results in increased abundance of Malondialdehyde], in Testis (PMID 31621018)
- Melatonin inhibits the reaction [[Aluminum Chloride affects lipid catabolic process] which results in increased abundance of Malondialdehyde], in Hippocampus (PMID 33130240)
- Melatonin inhibits the reaction [[Doxorubicin affects lipid catabolic process] which results in increased abundance of Malondialdehyde], in Serum (PMID 35093381)
- Melatonin inhibits the reaction [[Galactose affects lipid catabolic process] which results in increased abundance of Malondialdehyde], in Hippocampus (PMID 34673010)
- Melatonin inhibits the reaction [[Streptozocin affects lipid catabolic process] which results in increased abundance of Malondialdehyde], in Brain (PMID 31833155)
- Melatonin metabolite inhibits the reaction [[Streptozocin affects lipid catabolic process] which results in increased abundance of Malondialdehyde], in Brain (PMID 31833155)
- [Mercuric Chloride affects lipid catabolic process] which results in increased abundance of Malondialdehyde, in Testis (PMID 32134168)
- Mesalamine inhibits the reaction [[Trinitrobenzenesulfonic Acid affects lipid catabolic process] which results in increased abundance of Malondialdehyde], in Colon (PMID 33412153)
- Metformin inhibits the reaction [[Methamphetamine affects lipid catabolic process] which results in increased abundance of Malondialdehyde], in Hippocampus (PMID 30742852)
- Metformin inhibits the reaction [[Streptozocin affects lipid catabolic process] which results in increased abundance of Malondialdehyde], in Kidney (PMID 33639173)
- Metformin inhibits the reaction [[Streptozocin affects lipid catabolic process] which results in increased abundance of Malondialdehyde], in Serum (PMID 33639173)
- [Methamphetamine affects lipid catabolic process] which results in increased abundance of Malondialdehyde, in Hippocampus (PMID 30742852)
- [Methamphetamine affects lipid catabolic process] which results in increased abundance of Malondialdehyde, in Brain (PMID 33421459)
- [Methotrexate affects lipid catabolic process] which results in increased abundance of Malondialdehyde, in Testis (PMID 31975554)
- [Methotrexate affects lipid catabolic process] which results in increased abundance of Malondialdehyde, in Liver (PMID 29069929, 33720507)
- [Methotrexate affects lipid catabolic process] which results in increased abundance of Malondialdehyde, in Kidney (PMID 29069929, 29216766)
- [Methotrexate affects lipid catabolic process] which results in increased abundance of Malondialdehyde, in Intestines (PMID 34737150)
- [Methotrexate results in increased lipid catabolic process] which results in increased abundance of Malondialdehyde, in Liver (PMID 31362085)
- Methylene Blue inhibits the reaction [[Trinitrobenzenesulfonic Acid results in increased lipid catabolic process] which results in increased abundance of Malondialdehyde], in Colon (PMID 31428839)
- [methylmercuric chloride affects lipid catabolic process] which results in increased abundance of Malondialdehyde, in Cerebellum (PMID 34062221)
- MF63 compound inhibits the reaction [[Paraquat affects lipid catabolic process] which results in increased abundance of Malondialdehyde], in Hippocampus, Neurons, Cells, Cultured (PMID 32738378)
- [Monocrotaline results in increased lipid catabolic process] which results in increased abundance of Malondialdehyde, in Heart Ventricles (PMID 31407471)
- morin inhibits the reaction [[Ifosfamide affects lipid catabolic process] which results in increased abundance of Malondialdehyde], in Brain (PMID 31722249)
- myricetin inhibits the reaction [[Ethanol results in increased lipid catabolic process] which results in increased abundance of Malondialdehyde], in Liver (PMID 35156864)
- myrtenol inhibits the reaction [[Streptozocin affects lipid catabolic process] which results in increased abundance of Malondialdehyde], in Liver (PMID 34477272)
- N-acetyl-N-formyl-5-methoxykynurenamine inhibits the reaction [[Streptozocin affects lipid catabolic process] which results in increased abundance of Malondialdehyde], in Brain (PMID 31833155)
- Naloxone promotes the reaction [[AGT protein affects lipid catabolic process] which results in increased abundance of Malondialdehyde], in Paraventricular Hypothalamic Nucleus (PMID 33872574)
- [Nanotubes, Carbon analog affects lipid catabolic process] which results in increased abundance of Malondialdehyde, in Liver (PMID 32856799)
- [Nanotubes, Carbon analog affects lipid catabolic process] which results in increased abundance of Malondialdehyde, in Kidney (PMID 32856799)
- naringin affects the reaction [[Cyclophosphamide affects lipid catabolic process] which results in increased abundance of Malondialdehyde], in Liver (PMID 33992719)
- naringin inhibits the reaction [[bisphenol A affects lipid catabolic process] which results in increased abundance of Malondialdehyde], in Heart (PMID 32810514)
- naringin inhibits the reaction [[bisphenol A affects lipid catabolic process] which results in increased abundance of Malondialdehyde], in Kidney (PMID 32172062)
- naringin inhibits the reaction [bisphenol A promotes the reaction [[NG-Nitroarginine Methyl Ester affects lipid catabolic process] which results in increased abundance of Malondialdehyde]], in Kidney (PMID 32172062)
- naringin inhibits the reaction [[NG-Nitroarginine Methyl Ester affects lipid catabolic process] which results in increased abundance of Malondialdehyde], in Heart (PMID 32810514)
- naringin inhibits the reaction [[NG-Nitroarginine Methyl Ester affects lipid catabolic process] which results in increased abundance of Malondialdehyde], in Kidney (PMID 32172062)
- naringin inhibits the reaction [[[NG-Nitroarginine Methyl Ester co-treated with bisphenol A] affects lipid catabolic process] which results in increased abundance of Malondialdehyde], in Heart (PMID 32810514)
- naringin inhibits the reaction [NG-Nitroarginine Methyl Ester promotes the reaction [[bisphenol A affects lipid catabolic process] which results in increased abundance of Malondialdehyde]], in Kidney (PMID 32172062)
- necrostatin-1 inhibits the reaction [[Doxorubicin affects lipid catabolic process] which results in increased abundance of Malondialdehyde], in Heart (PMID 35137609)
- neferine inhibits the reaction [[Aluminum Chloride affects lipid catabolic process] which results in increased abundance of Malondialdehyde], in Hippocampus (PMID 31860774)
- NFE2L2 protein affects the reaction [[[Cadmium Chloride results in increased abundance of Cadmium] which affects lipid catabolic process] which results in increased abundance of Malondialdehyde], in Kidney, Epithelial Cells, Cell Line, Intracellular Space (PMID 34695510)
- [NG-Nitroarginine Methyl Ester affects lipid catabolic process] which results in increased abundance of Malondialdehyde, in Heart (PMID 32810514)
- [NG-Nitroarginine Methyl Ester affects lipid catabolic process] which results in increased abundance of Malondialdehyde, in Kidney (PMID 32172062)
- [[NG-Nitroarginine Methyl Ester co-treated with bisphenol A] affects lipid catabolic process] which results in increased abundance of Malondialdehyde, in Heart (PMID 32810514)
- NG-Nitroarginine Methyl Ester inhibits the reaction [caffeic acid inhibits the reaction [[Ethanol affects lipid catabolic process] which results in increased abundance of Malondialdehyde]], in Stomach (PMID 33301711)
- NG-Nitroarginine Methyl Ester promotes the reaction [[bisphenol A affects lipid catabolic process] which results in increased abundance of Malondialdehyde], in Kidney (PMID 32172062)
- [[[nickel chloride results in increased abundance of Nickel] co-treated with [Cadmium Chloride results in increased abundance of Cadmium]] affects lipid catabolic process] which results in increased abundance of Malondialdehyde, in Liver (PMID 31639282)
- [[[nickel chloride results in increased abundance of Nickel] co-treated with [Cadmium Chloride results in increased abundance of Cadmium]] affects lipid catabolic process] which results in increased abundance of Malondialdehyde, in Kidney (PMID 31639282)
- [[nickel chloride results in increased abundance of Nickel] which affects lipid catabolic process] which results in increased abundance of Malondialdehyde, in Liver (PMID 31639282)
- [[nickel chloride results in increased abundance of Nickel] which affects lipid catabolic process] which results in increased abundance of Malondialdehyde, in Kidney (PMID 31639282)
- [Nicotine results in increased lipid catabolic process] which results in increased abundance of Malondialdehyde, in Plasma (PMID 31857090)
- [Nicotine results in increased lipid catabolic process] which results in increased abundance of Malondialdehyde, in Liver (PMID 31857090)
- nilotinib inhibits the reaction [[Cyclosporine affects lipid catabolic process] which results in increased abundance of Malondialdehyde], in Liver (PMID 33710703)
- Nitroarginine inhibits the reaction [Simvastatin inhibits the reaction [[Cyclophosphamide affects lipid catabolic process] which results in increased abundance of Malondialdehyde]], in Heart (PMID 35762198)
- nobiletin inhibits the reaction [[Acetaminophen affects lipid catabolic process] which results in increased abundance of Malondialdehyde], in Liver (PMID 31777137)
- nobiletin inhibits the reaction [[Acetaminophen affects lipid catabolic process] which results in increased abundance of Malondialdehyde], in Kidney (PMID 31777137)
- O-1602 compound inhibits the reaction [[Corticosterone affects lipid catabolic process] which results in increased abundance of Malondialdehyde], in Urinary Bladder, Urothelium (PMID 32733244)
- O-1602 compound inhibits the reaction [[Cyclophosphamide affects lipid catabolic process] which results in increased abundance of Malondialdehyde], in Urinary Bladder, Urothelium (PMID 32615180)
- [Oxaliplatin affects lipid catabolic process] which results in increased abundance of Malondialdehyde, in Brain (PMID 32544411)
- [Oxidopamine affects lipid catabolic process] which results in increased abundance of Malondialdehyde, in Substantia Nigra (PMID 34302886)
- [Oxidopamine affects lipid catabolic process] which results in increased abundance of Malondialdehyde, in Corpus Striatum (PMID 34302886)
- [[Oxygen deficiency co-treated with Glucose deficiency] results in increased lipid catabolic process] which affects the abundance of Malondialdehyde, in Heart, Myoblasts (PMID 23165319)
- [Ozone affects lipid catabolic process] which results in increased abundance of Malondialdehyde, in Lung (PMID 33383130)
- paeonol inhibits the reaction [[Indomethacin affects lipid catabolic process] which results in increased abundance of Malondialdehyde], in Gastric Mucosa (PMID 30580614)
- palbinone inhibits the reaction [[Streptozocin affects lipid catabolic process] which results in increased abundance of Malondialdehyde], in Retina (PMID 32202043)
- [Paraquat affects lipid catabolic process] which affects the abundance of Malondialdehyde, in Lung (PMID 25215149)
- [Paraquat affects lipid catabolic process] which results in increased abundance of Malondialdehyde, in Lung (PMID 24523768, 30088170, 32020686)
- [Paraquat affects lipid catabolic process] which results in increased abundance of Malondialdehyde, in Kidney (PMID 24523768)
- [Paraquat affects lipid catabolic process] which results in increased abundance of Malondialdehyde, in Liver (PMID 24523768, 32064027)
- [Paraquat affects lipid catabolic process] which results in increased abundance of Malondialdehyde, in Hippocampus, Neurons, Cells, Cultured (PMID 32738378)
- [Paraquat results in increased lipid catabolic process] which results in increased abundance of Malondialdehyde, in Hippocampus, Neurons, Cells, Cultured (PMID 31715309)
- Perindopril inhibits the reaction [[Methotrexate affects lipid catabolic process] which results in increased abundance of Malondialdehyde], in Intestines (PMID 34737150)
- [Permethrin affects lipid catabolic process] which results in increased abundance of Malondialdehyde, in Testis (PMID 31621018)
- [phenanthrene results in increased lipid catabolic process] which results in increased abundance of Malondialdehyde, in Lung (PMID 31456356)
- [phenanthrene results in increased lipid catabolic process] which results in increased abundance of Malondialdehyde, in Liver (PMID 31456356)
- [[Phenobarbital co-treated with Diethylnitrosamine] affects lipid catabolic process] which results in increased abundance of Malondialdehyde, in Liver (PMID 35113675)
- Phenobarbital inhibits the reaction [[Strychnine affects lipid catabolic process] which results in increased abundance of Malondialdehyde], in Corpus Striatum (PMID 35358606)
- Phenobarbital inhibits the reaction [[Strychnine affects lipid catabolic process] which results in increased abundance of Malondialdehyde], in Cerebral Cortex (PMID 35358606)
- [[Phosphates co-treated with Adenine] affects lipid catabolic process] which results in increased abundance of Malondialdehyde, in Aorta (PMID 30466616)
- Pioglitazone inhibits the reaction [[Streptozocin affects lipid catabolic process] which results in increased abundance of Malondialdehyde], in Pancreas (PMID 29233026)
- piperlongumine inhibits the reaction [[[Phenobarbital co-treated with Diethylnitrosamine] affects lipid catabolic process] which results in increased abundance of Malondialdehyde], in Liver (PMID 35113675)
- [Plant Extracts affects lipid catabolic process] which results in decreased abundance of Malondialdehyde, in Testis (PMID 34181816)
- Plant Extracts inhibits the reaction [[Carbofuran results in increased lipid catabolic process] which results in increased abundance of Malondialdehyde], in Liver (PMID 31334637, 31696704)
- Plant Extracts inhibits the reaction [[fipronil affects lipid catabolic process] which results in increased abundance of Malondialdehyde], in Liver (PMID 32651782)
- Plant Extracts inhibits the reaction [[fipronil affects lipid catabolic process] which results in increased abundance of Malondialdehyde], in Kidney (PMID 32651782)
- Plant Extracts inhibits the reaction [[Thiamethoxam affects lipid catabolic process] which results in increased abundance of Malondialdehyde], in Testis (PMID 34181816)
- [Plant Extracts results in increased abundance of Dronabinol] promotes the reaction [[Reserpine affects lipid catabolic process] which results in increased abundance of Malondialdehyde], in Cerebral Cortex (PMID 28212939)
- [Plant Extracts results in increased abundance of Dronabinol] promotes the reaction [[Reserpine affects lipid catabolic process] which results in increased abundance of Malondialdehyde], in Hippocampus (PMID 28212939)
- Plant Preparations inhibits the reaction [[Fenitrothion affects lipid catabolic process] which results in increased abundance of Malondialdehyde], in Fetus, Kidney (PMID 33393722)
- Plant Preparations inhibits the reaction [Fenitrothion promotes the reaction [[[Vehicle Emissions results in increased abundance of Particulate Matter] which affects lipid catabolic process] which results in increased abundance of Malondialdehyde]], in Fetus, Kidney (PMID 33393722)
- Plant Preparations inhibits the reaction [[Vehicle Emissions results in increased abundance of Particulate Matter] promotes the reaction [[Fenitrothion affects lipid catabolic process] which results in increased abundance of Malondialdehyde]], in Fetus, Kidney (PMID 33393722)
- Plant Preparations inhibits the reaction [[[Vehicle Emissions results in increased abundance of Particulate Matter] which affects lipid catabolic process] which results in increased abundance of Malondialdehyde], in Fetus, Kidney (PMID 33393722)
- Polysaccharides inhibits the reaction [[sodium arsenite results in increased lipid catabolic process] which results in increased abundance of Malondialdehyde], in Ovary (PMID 31163222)
- Polysaccharides inhibits the reaction [[sodium arsenite results in increased lipid catabolic process] which results in increased abundance of Malondialdehyde], in Uterus (PMID 31163222)
- Polysaccharides inhibits the reaction [[thiacloprid results in increased lipid catabolic process] which results in increased abundance of Malondialdehyde], in Kidney (PMID 31328355)
- [Polysaccharides results in decreased lipid catabolic process] which results in decreased abundance of Malondialdehyde, in Ovary (PMID 31163222)
- [Polysaccharides results in increased lipid catabolic process] which results in increased abundance of Malondialdehyde, in Uterus (PMID 31163222)
- [[Potassium Dichromate results in increased abundance of chromium hexavalent ion] which affects lipid catabolic process] which results in increased abundance of Malondialdehyde, in Cerebellum (PMID 28988497)
- [Proanthocyanidins affects lipid catabolic process] which results in decreased abundance of Malondialdehyde, in Heart (PMID 33484087)
- Proanthocyanidins inhibits the reaction [[Doxorubicin affects lipid catabolic process] which results in increased abundance of Malondialdehyde], in Heart (PMID 33484087)
- [Propylthiouracil affects lipid catabolic process] which results in increased abundance of Malondialdehyde, in Liver (PMID 34047416)
- protocatechuic acid inhibits the reaction [[furan affects lipid catabolic process] which results in increased abundance of Malondialdehyde], in Testis (PMID 32758512)
- protocatechuic acid inhibits the reaction [[furan affects lipid catabolic process] which results in increased abundance of Malondialdehyde], in Hypothalamus (PMID 32758512)
- protocatechuic acid inhibits the reaction [[furan affects lipid catabolic process] which results in increased abundance of Malondialdehyde], in Epididymis (PMID 32758512)
- puerarin inhibits the reaction [[[cadmium acetate results in increased abundance of Cadmium] which affects lipid catabolic process] which results in increased abundance of Malondialdehyde], in Testis (PMID 33404196)
- [Pyrazinamide affects lipid catabolic process] which results in increased abundance of Malondialdehyde, in Liver (PMID 28425350)
- [pyrazinoic acid affects lipid catabolic process] which results in increased abundance of Malondialdehyde, in Liver (PMID 28425350)
- [Pyrethrins affects lipid catabolic process] which results in increased abundance of Malondialdehyde, in Testis (PMID 35678313)
- [Pyrethrins affects lipid catabolic process] which results in increased abundance of Malondialdehyde, in Prostate (PMID 35678313)
- [Pyrethrins affects lipid catabolic process] which results in increased abundance of Malondialdehyde, in Liver (PMID 35678313)
- [Pyrethrins affects lipid catabolic process] which results in increased abundance of Malondialdehyde, in Lung (PMID 35678313)
- [Pyrethrins affects lipid catabolic process] which results in increased abundance of Malondialdehyde, in Kidney (PMID 35678313)
- Quercetin inhibits the reaction [[Atrazine affects lipid catabolic process] which results in increased abundance of Malondialdehyde], in Serum (PMID 29710542)
- Quercetin inhibits the reaction [[Cyclophosphamide affects lipid catabolic process] which results in increased abundance of Malondialdehyde], in Kidney (PMID 34748891)
- Quercetin inhibits the reaction [[Cyclophosphamide affects lipid catabolic process] which results in increased abundance of Malondialdehyde], in Liver (PMID 34748891)
- Quercetin inhibits the reaction [[Fenitrothion affects lipid catabolic process] which results in increased abundance of Malondialdehyde], in Fetus, Brain (PMID 32034696)
- [quinalphos affects lipid catabolic process] which results in increased abundance of Malondialdehyde, in Kidney (PMID 32270456)
- Ranitidine inhibits the reaction [[Indomethacin affects lipid catabolic process] which results in increased abundance of Malondialdehyde], in Gastric Mucosa (PMID 30580614)
- repaglinide analog inhibits the reaction [[[Dietary Fats co-treated with Streptozocin] affects lipid catabolic process] which results in increased abundance of Malondialdehyde], in Ganglia, Spinal (PMID 35702883)
- repaglinide inhibits the reaction [[[Dietary Fats co-treated with Streptozocin] affects lipid catabolic process] which results in increased abundance of Malondialdehyde], in Ganglia, Spinal (PMID 35702883)
- [Reserpine affects lipid catabolic process] which results in increased abundance of Malondialdehyde, in Cerebral Cortex (PMID 28212939, 33279466)
- [Reserpine affects lipid catabolic process] which results in increased abundance of Malondialdehyde, in Hippocampus (PMID 28212939, 33279466)
- Resveratrol affects the reaction [[sulfoxaflor affects lipid catabolic process] which results in increased abundance of Malondialdehyde], in Spleen (PMID 33733559)
- Resveratrol affects the reaction [[sulfoxaflor affects lipid catabolic process] which results in increased abundance of Malondialdehyde], in Thymus Gland (PMID 33733559)
- Resveratrol analog inhibits the reaction [[bisphenol A affects lipid catabolic process] which results in increased abundance of Malondialdehyde], in Plasma (PMID 34067838)
- Resveratrol inhibits the reaction [[[Aflatoxin B1 co-treated with Ethanol] affects lipid catabolic process] which results in increased abundance of Malondialdehyde], in Liver (PMID 32894639)
- Resveratrol inhibits the reaction [[Cadmium Chloride results in increased lipid catabolic process] which results in increased abundance of Malondialdehyde], in Hippocampus (PMID 31433112)
- Resveratrol inhibits the reaction [[Cisplatin affects lipid catabolic process] which results in increased abundance of Malondialdehyde], in Ovary (PMID 33587916)
- Resveratrol inhibits the reaction [[Cisplatin affects lipid catabolic process] which results in increased abundance of Malondialdehyde], in Uterus (PMID 33587916)
- Resveratrol inhibits the reaction [[Oxidopamine affects lipid catabolic process] which results in increased abundance of Malondialdehyde], in Substantia Nigra (PMID 34302886)
- Resveratrol inhibits the reaction [[Oxidopamine affects lipid catabolic process] which results in increased abundance of Malondialdehyde], in Corpus Striatum (PMID 34302886)
- [Resveratrol results in decreased lipid catabolic process] which results in decreased abundance of Malondialdehyde, in Hippocampus (PMID 31433112)
- rhapontin inhibits the reaction [[Streptozocin affects lipid catabolic process] which results in increased abundance of Malondialdehyde], in Retina (PMID 32662907)
- rhodioloside inhibits the reaction [[Isoflurane affects lipid catabolic process] which results in increased abundance of Malondialdehyde], in Hippocampus (PMID 28084090)
- [Rimonabant affects lipid catabolic process] which results in decreased abundance of Malondialdehyde, in Liver (PMID 30365523)
- Rivastigmine inhibits the reaction [[Botulinum Toxins, Type A affects lipid catabolic process] which results in increased abundance of Malondialdehyde], in Bone and Bones (PMID 29739252)
- Rivastigmine inhibits the reaction [[Botulinum Toxins, Type A affects lipid catabolic process] which results in increased abundance of Malondialdehyde], in Bone Marrow (PMID 29739252)
- Roflumilast inhibits the reaction [[Cisplatin affects lipid catabolic process] which results in increased abundance of Malondialdehyde], in Testis (PMID 33757793)
- Rosiglitazone inhibits the reaction [[[Streptozocin co-treated with Dietary Fats] affects lipid catabolic process] which results in increased abundance of Malondialdehyde], in Kidney (PMID 29441829)
- Rosuvastatin Calcium inhibits the reaction [[Isoproterenol affects lipid catabolic process] which results in increased abundance of Malondialdehyde], in Heart (PMID 35130744)
- [Rotenone affects lipid catabolic process] which results in increased abundance of Malondialdehyde, in Substantia Nigra (PMID 29520721)
- [Rotenone affects lipid catabolic process] which results in increased abundance of Malondialdehyde, in Cerebral Cortex (PMID 29520721)
- [Rotenone affects lipid catabolic process] which results in increased abundance of Malondialdehyde, in Corpus Striatum (PMID 29520721)
- [Rotenone affects lipid catabolic process] which results in increased abundance of Malondialdehyde, in Mesencephalon (PMID 27316720, 30001633)
- S-allylcysteine inhibits the reaction [[[Potassium Dichromate results in increased abundance of chromium hexavalent ion] which affects lipid catabolic process] which results in increased abundance of Malondialdehyde], in Cerebellum (PMID 28988497)
- Sesame Oil inhibits the reaction [[abamectin affects lipid catabolic process] which results in increased abundance of Malondialdehyde], in Liver (PMID 31739238)
- Sesame Oil inhibits the reaction [[abamectin affects lipid catabolic process] which results in increased abundance of Malondialdehyde], in Brain (PMID 31739238)
- Sildenafil Citrate inhibits the reaction [[alpha-naphthyl thiourea results in increased lipid catabolic process] which results in increased abundance of Malondialdehyde], in Lung (PMID 30974023)
- Sildenafil Citrate inhibits the reaction [[alpha-naphthyl thiourea results in increased lipid catabolic process] which results in increased abundance of Malondialdehyde], in Heart Ventricles (PMID 30974023)
- Sildenafil Citrate inhibits the reaction [[Epinephrine affects lipid catabolic process] which results in increased abundance of Malondialdehyde], in Serum (PMID 29233027)
- Silybin inhibits the reaction [[[lead acetate results in increased abundance of Lead] which affects lipid catabolic process] which results in increased abundance of Malondialdehyde], in Serum (PMID 35752206)
- Silymarin inhibits the reaction [[Carbofuran results in increased lipid catabolic process] which results in increased abundance of Malondialdehyde], in Liver (PMID 31334637, 31696704)
- Silymarin inhibits the reaction [[Thioacetamide affects lipid catabolic process] which results in increased abundance of Malondialdehyde], in Liver (PMID 33503444)
- Simvastatin inhibits the reaction [[Cyclophosphamide affects lipid catabolic process] which results in increased abundance of Malondialdehyde], in Heart (PMID 35762198)
- sinapinic acid inhibits the reaction [[Methotrexate affects lipid catabolic process] which results in increased abundance of Malondialdehyde], in Liver (PMID 33720507)
- [Sitagliptin Phosphate co-treated with Curcumin] inhibits the reaction [[decamethrin results in increased lipid catabolic process] which results in increased abundance of Malondialdehyde], in Kidney (PMID 31454128)
- Sitagliptin Phosphate inhibits the reaction [[decamethrin results in increased lipid catabolic process] which results in increased abundance of Malondialdehyde], in Kidney (PMID 31454128)
- Sodium Acetate inhibits the reaction [[Nicotine results in increased lipid catabolic process] which results in increased abundance of Malondialdehyde], in Plasma (PMID 31857090)
- Sodium Acetate inhibits the reaction [[Nicotine results in increased lipid catabolic process] which results in increased abundance of Malondialdehyde], in Liver (PMID 31857090)
- [Sodium Acetate results in decreased lipid catabolic process] which results in decreased abundance of Malondialdehyde, in Plasma (PMID 31857090)
- [sodium arsenite affects lipid catabolic process] which results in increased abundance of Malondialdehyde, in Uterus (PMID 31199764)
- [sodium arsenite affects lipid catabolic process] which results in increased abundance of Malondialdehyde, in Liver (PMID 30066062, 32593899)
- [sodium arsenite affects lipid catabolic process] which results in increased abundance of Malondialdehyde, in Kidney (PMID 30066062)
